# Module M56.47: fatty acid biosynthetic process

Organism: Escherichia coli str. K-12 substr. MG1655
Source: Abasy Atlas
Method: natural decomposition of the regulatory network into locally independent modules

Genes:
- fabR: FabR DNA-binding transcriptional repressor

Enriched processes: fatty acid biosynthetic process (GO:0006633, q = 4.0e-02); negative regulation of fatty acid biosynthetic process (GO:0045717, q = 9.0e-03)
